Acsm4 (Acyl-coenzyme A synthetase ACSM4, mitochondrial, Q7TN78), Rattus norvegicus

Lipid metabolism enzyme curated in SwissLipids (SLP:000001211). Curated reactions: 4.

- CoA + hexanoate + ATP => diphosphate + AMP + hexanoyl-CoA [RHEA:43741]
- octanoate + ATP + CoA => octanoyl-CoA + diphosphate + AMP [RHEA:33632]
- decanoate + ATP + CoA => decanoyl-CoA + diphosphate + AMP [RHEA:33628]
- dodecanoate + ATP + CoA => dodecanoyl-CoA + diphosphate + AMP [RHEA:33624]